Organism: Homo sapiens
Source: UbiBrowser, known E3 ligase substrates

Substrates (19):
- ABI2 (abl interactor 2): PMID 20009572
- ACTA1 (actin alpha 1, skeletal muscle): PMID 16243356
- ATG7 (autophagy related 7): PMID 37943659
- BBS2 (Bardet-Biedl syndrome 2): PMID 22199232
- DBNDD1 (dysbindin domain containing 1): PMID 19349376
- DES (desmin): PMID 22908310
- DTNBP1 (dystrobrevin binding protein 1): PMID 19349376
- MYC (MYC proto-oncogene, bHLH transcription factor): PMID 22199232
- MYCN (MYCN proto-oncogene, bHLH transcription factor): PMID 25100564
- OTULIN (OTU deubiquitinase with linear linkage specificity): PMID 31504727
- PIAS3 (protein inhibitor of activated STAT 3): PMID 17987106
- PIAS4 (protein inhibitor of activated STAT 4): PMID 17626251
- PRKCZ (protein kinase C zeta): PMID 33096083
- SQSTM1 (sequestosome 1): PMID 31685529
- STING1 (stimulator of interferon response cGAMP interactor 1): PMID 22745133
- TBK1 (TANK binding kinase 1): PMID 33269343
- TRAF2 (TNF receptor associated factor 2): PMID 32145086
- TRIM32 (tripartite motif containing 32): PMID 17987106
- XIAP (X-linked inhibitor of apoptosis): PMID 21628460

E3 family: RING
E3 ubiquitin ligase: TRIM32 (tripartite motif containing 32)
